SynGO synapse annotation of Creld1
Organism: Mus musculus
Type: Gene Ontology causal activity model
Rationale: Cultured hippocampal neurons were immunostained for endogenous Creld1, pre-synaptic marker protein synaptophysin (SYP) and postsynaptic marker PSD95 (DLG4). Confocal microscopy confirmed synaptic localization for Creld1 by partial co-localization with both marker proteins. The data does not support a more specific annotation to either pre- or post-synaptic compartments. --- The experimental data annotated here will be included in an upcoming manuscript (by the SynGO consortium) that describes the SynGO 1.2 update, when a PMID is available this annotation will be updated with the respective reference.. Experimental description: Microscopy experiments were performed in cultured hippocampal mouse neurons. antibody: ThermoFisher, PA5-90280, Rabbit, poly
Gene products: Creld1

Annotated activities:
1. activity of Creld1 [PMID 31171447]
   occurs in: synapse (part of glutamatergic synapse (part of cerebral cortex)) [PMID 31171447]